# RSPH3
Type: protein
Organism: Homo sapiens
Identifier: Q86UC2
Protein name: Radial spoke head protein 3 homolog

Curated causal relations that act on it:
- MAPK1 (Mitogen-activated protein kinase 1) up-regulates the activity of RSPH3 by phosphorylation at Thr243 (QEQLRPQtPEPVEGR), Thr286 (AFLDRPPtPLFIPAK).
  Evidence (PMID 19684019; Homo sapiens): ERK1/2 phosphorylate RSPH3. the extent of radiolabeled phosphate incorporation into RSPH3 T286A was much less than that into wild-type RSPH3, suggesting that threonine 286 is the major ERK1/2 phosphorylation site in cells. ERK2 also phosphorylates RSPH3 on threonine 243 to a lesser extent. Phosphorylation of the double mutant T243V/T286A RSPH3 was no more than 20% that of wild-type RSPH3 (Fig. 4, C and D). inhibiting ERK1/2 activity appears to negatively regulate the AKAP function of RSPH3.
  Evidence (PMID 19684019; Homo sapiens): ERK1/2 phosphorylate RSPH3. the extent of radiolabeled phosphate incorporation into RSPH3 T286A was much less than that into wild-type RSPH3, suggesting that threonine 286 is the major ERK1/2 phosphorylation site in cells. ERK2 also phosphorylates RSPH3 on threonine 243 to a lesser extent. Phosphorylation of the double mutant T243V/T286A RSPH3 was no more than 20% that of wild-type RSPH3 (Fig. 4, C and D).